Reaction catalysed:
- 2-dehydro-3-deoxy-6-phospho-D-gluconate = D-glyceraldehyde 3-phosphate + pyruvate
- 2-dehydro-3-deoxy-6-phospho-D-galactonate = D-glyceraldehyde 3-phosphate + pyruvate
Rhea reactions: 2-dehydro-3-deoxy-6-phospho-D-gluconate = D-glyceraldehyde 3-phosphate + pyruvate (RHEA:17089); 2-dehydro-3-deoxy-6-phospho-D-galactonate = D-glyceraldehyde 3-phosphate + pyruvate (RHEA:24464)
Pathways recorded on its proteins:
- Carbohydrate acid metabolism; 2-dehydro-3-deoxy-D-gluconate degradation; D-glyceraldehyde 3-phosphate and pyruvate from 2-dehydro-3-deoxy-D-gluconate (4)

Swiss-Prot proteins (4 in 4 organisms):
- Saccharolobus solfataricus (Sulfolobus solfataricus): O54288
- Saccharolobus solfataricus (strain ATCC 35092 / DSM 1617 / JCM 11322 / P2) (Sulfolobus solfataricus): eda (Q97U28)
- Sulfolobus acidocaldarius (strain ATCC 33909 / DSM 639 / JCM 8929 / NBRC 15157 / NCIMB 11770): Saci_0225 (Q4JC35)
- Sulfurisphaera tokodaii (strain DSM 16993 / JCM 10545 / NBRC 100140 / 7) (Sulfolobus tokodaii): kdgA (F9VPG1)

This is EC 4.1.2.55, 2-dehydro-3-deoxy-phosphogluconate/2-dehydro-3-deoxy-6-phosphogalactonate aldolase.
Other names: 2-keto-3-deoxygluconate aldolase
Class: Lyases (EC 4.-.-.-) > Carbon-carbon lyases (EC 4.1.-.-) > Aldehyde-lyases (EC 4.1.2.-)
Comments:
- In the archaeon Sulfolobus solfataricus the enzyme is involved in glucose and galactose catabolism via the branched variant of the Entner-Doudoroff pathway.
- It utilizes 2-dehydro-3-deoxy-6-phosphate-D-gluconate and 2-dehydro-3-deoxy-6-phosphate-D-galactonate with similar catalytic efficiency.
- In vitro the enzyme can also catalyze the cleavage of the non-phosphorylated forms 2-dehydro-3-deoxy-D-gluconate and 2-dehydro-3-deoxy-D-galactonate with much lower catalytic efficiency. cf. EC 4.1.2.14 and EC 4.1.2.21.
